Subunit: DHCR24
Organism: Homo sapiens

Complexes listed under this subunit:
1. Cholesterol_byDHCR24: DHCR24 [CellChatDB, CellPhoneDB]